Mammalian target of rapamycin (mTOR) signaling pathway
Activating mutations of TOR (target of rapamycin). Molly Hardt, et al. Genes Cells. ;16(2):141-151. PMC3116645, Figure 1

The mammalian target of rapamycin (mTOR) signaling pathway. Two different complexes, mTORC1 and mTORC2, are present. Although mTORC1 regulates processes such as protein synthesis, growth and autophagy, mTORC2 phosphorylates Akt and is involved in the control of actin cytoskeleton. Growth factors such as insulin and IGF, nutrients and energy conditions regulate the mTOR signaling.

Possible Homo sapiens genes, matched automatically to the figure's text: IGF1, IRS1, PDK1, RHEB, MTOR, MLST8, RICTOR, EIF4E
